# Cytokine receptor common subunit beta (gene CSF2RB, UniProt P32927, HMDBP01696, locus 22q13.1); also called CD131 antigen, CDw131, GM-CSF/IL-3/IL-5 receptor common beta subunit

Organism: Homo sapiens
Type: enzyme
Location: Membrane; Single-pass type I membrane protein
General function: Involved in cytokine receptor activity
Specific function: High affinity receptor for interleukin-3, interleukin-5 and granulocyte-macrophage colony-stimulating factor
Domains: fn3 (PF00041), IL6Ra-bind (PF09240)

## Associated metabolites
D-Mannose

## Gene Ontology
Component: intrinsic to membrane; integral to membrane; membrane part; membrane; cell part
Function: cytokine receptor activity; molecular transducer activity; signal transducer activity; receptor activity; transmembrane receptor activity
Process: signaling; signaling pathway; cell surface receptor linked signaling pathway; cytokine-mediated signaling pathway

## References
PMID 10591208, PMID 15461802, PMID 1702217, PMID 10736232, PMID 10753826, PMID 11207369, PMID 16754968, PMID 9410898